scap (ZFIN:ZDB-GENE-040107-41)
GO-CAM causal activity model. Organism: Danio rerio.

Annotated activities:
- scap acts causally upstream of or within lipid storage [mutant phenotype: PMID 14612568]
- scap acts causally upstream of or within lipid metabolic process [mutant phenotype: PMID 14612568]